A KEGG ortholog group

[Pathways]
  ABC transporters (map02010)

[Functional classification]
  KEGG Orthology (KO) > Brite Hierarchies > Protein families: signaling and cellular processes > Transporters
  Transporters > ABC transporters, eukaryotic type > ABCC (CFTR/MRP) subfamily > ABCC-BAC subgroup

The ortholog described above: ATP-binding cassette, subfamily C, bacterial CydC
KEGG ortholog K16012
Symbol: cydC

[Genes in model organisms]
  Escherichia coli K-12 MG1655: cydC
  Bacillus subtilis subsp. subtilis 168: cydD
  Mycobacterium tuberculosis H37Rv: cydC

[Cross-references]
  COG: COG4987
  TC: 3.A.1.129

[References]
  Cruz-Ramos H et al. Membrane topology and mutational analysis of Escherichia coli CydDC, an ABC-type cysteine exporter required for cytochrome assembly. Microbiology 150:3415-27 (2004) doi:10.1099/mic.0.27191-0
